Organism: Streptococcus pneumoniae serotype 4 (strain ATCC BAA-334 / TIGR4)

Sub-pathway: N-acetyl-alpha-D-glucosamine 1-phosphate from alpha-D-glucosamine 6-phosphate (route II)
Step 2 of 2: Bifunctional protein GlmU, gene glmU (SP_0988), UniProt Q97R46, EC 2.7.7.23, 2.3.1.157
  alpha-D-glucosamine 1-phosphate + acetyl-CoA = N-acetyl-alpha-D-glucosamine 1-phosphate + CoA + H(+) [RHEA:13725]
  N-acetyl-alpha-D-glucosamine 1-phosphate + UTP + H(+) = UDP-N-acetyl-alpha-D-glucosamine + diphosphate [RHEA:13509]
  Cofactors: Mg(2+), Ca(2+)
  Location: Cytoplasm
  Evidence for the pathway: by sequence model

Sub-pathway: UDP-N-acetyl-alpha-D-glucosamine from N-acetyl-alpha-D-glucosamine 1-phosphate
Step 1 of 1: Bifunctional protein GlmU, gene glmU (SP_0988), UniProt Q97R46, EC 2.7.7.23, 2.3.1.157
  alpha-D-glucosamine 1-phosphate + acetyl-CoA = N-acetyl-alpha-D-glucosamine 1-phosphate + CoA + H(+) [RHEA:13725]
  N-acetyl-alpha-D-glucosamine 1-phosphate + UTP + H(+) = UDP-N-acetyl-alpha-D-glucosamine + diphosphate [RHEA:13509]
  Cofactors: Mg(2+), Ca(2+)
  Location: Cytoplasm
  Function: Catalyzes the last two sequential reactions in the de novo biosynthetic pathway for UDP-N-acetylglucosamine (UDP-GlcNAc). The C-terminal domain catalyzes the transfer of acetyl group from acetyl coenzyme A to glucosamine-1-phosphate (GlcN-1-P) to produce N-acetylglucosamine-1-phosphate (GlcNAc-1-P), which is converted into UDP-GlcNAc by the transfer of uridine 5-monophosphate (from uridine 5-triphosphate), a reaction catalyzed by the N-terminal domain.
  Evidence for the pathway: by sequence model

Pathway: UDP-N-acetyl-alpha-D-glucosamine biosynthesis (nucleotide-sugar biosynthesis) in Streptococcus pneumoniae serotype 4 (strain ATCC BAA-334 / TIGR4).
